MNXR95942: Arginine decarboxylase, chloroplast

Reaction: CO2 (MNXM13) + 4-aminobutanoate (MNXM192) = H(+) (MNXM1) + L-glutamate (MNXM741173)
Mass and charge balanced.
Compounds:
- CO2 (MNXM13; chebi:16526), CO2, charge 0, SMILES O=C=O
- 4-aminobutanoate (MNXM192; chebi:59888), C4H9NO2, charge 0, SMILES [NH3+]CCCC(=O)[O-]
- H(+) (MNXM1; mnx:PROTON), H, charge 1, SMILES [H+]
- L-glutamate (MNXM741173; chebi:29985), C5H8NO4, charge -1, SMILES [NH3+][C@@H](CCC(=O)[O-])C(=O)[O-]
EC numbers: 4.1.1.15 (glutamate decarboxylase)

The same reaction in each source database:
- BiGG ARGDh (Arginine decarboxylase, chloroplast): 4-Aminobutanoate + CO2 CO2 = L-Glutamate + H+
- BiGG GLUDC (Glutamate Decarboxylase): 4-Aminobutanoate + CO2 CO2 = L-Glutamate + H+
- BiGG GLUDC_m (Glutamate decarboxylase): 4-Aminobutanoate + CO2 CO2 = L-Glutamate + H+
- KEGG R00261 (L-glutamate 1-carboxy-lyase (4-aminobutanoate-forming)): L-Glutamate <=> 4-Aminobutanoate + CO2
- MetaCyc GLUTDECARBOX-RXN: L-glutamate + H+ => 4-aminobutanoate + CO2
- Rhea 17785: L-glutamate + H(+) = 4-aminobutanoate + CO2
- SABIO-RK 766: L-Glutamate = CO2 + 4-Aminobutanoate
- ModelSEED rxn00194 (L-glutamate 1-carboxy-lyase (4-aminobutanoate-forming); Glutamate Decarboxylase; GlutamateDecarboxylase; L-Glutamate 1-carboxy-lyase; L-aspartate-alpha-decarboxylase; L-glutamate 1-carboxy-lyase; L-glutamate alpha-decarboxylase; L-glutamic acid decarboxylase; L-glutamic decarboxylase; R00261; arginine decarboxylase; aspartate 1-decarboxylase; aspartic alpha-decarboxylase; cysteic acid decarboxylase; gamma-glutamate decarboxylase; glutamate decarboxylase): L-Glutamate + H+ = CO2 + GABA
- ModelSEED rxn34786 (arginine decarboxylase, chloroplast; Glutamate Decarboxylase; GlutamateDecarboxylase; L-Glutamate 1-carboxy-lyase; L-aspartate-alpha-decarboxylase; L-glutamate 1-carboxy-lyase; L-glutamate 1-carboxy-lyase (4-aminobutanoate-forming); L-glutamate alpha-decarboxylase; L-glutamic acid decarboxylase; L-glutamic decarboxylase; R_ARGDh; arginine decarboxylase; aspartate 1-decarboxylase; aspartic alpha-decarboxylase; cysteic acid decarboxylase; gamma-glutamate decarboxylase; glutamate decarboxylase): L-Glutamate + H+ = CO2 + GABA
- VMH GLUDC: h + L-glutamate => Carbon dioxide + 4-Aminobutanoate
